A human disease entry

Genes:
(SOTOS1) NSD1 (nuclear receptor binding SET domain protein 1)
(SOTOS2) NFIX (nuclear factor I X)
(SOTOS3) APC2 (APC regulator of Wnt signaling pathway 2)

Pathways:
Signaling pathways regulating pluripotency of stem cells (hsa04550)
Wnt signaling pathway (hsa04310)
Lysine degradation (hsa00310)

The disease described above: Sotos syndrome
KEGG disease H00718
Category: Congenital malformation

Overgrowth syndromes are a heterogeneous group of disorders resulting from the dysfunction of various processes involving cell proliferation, cell growth, or apoptosis. Within this group, Sotos syndrome (SOTOS) is characterised by overgrowth, multiple congenital anomalies, and developmental delay. It has been reported that the majority of patients with typical Sotos and Weaver syndrome have intragenic mutations or deletions of NSD1, and thus, represent allelic disorders.

Classification:
Human diseases in ICD-11 classification > 20 Developmental anomalies > Multiple developmental anomalies or syndromes > LD2C  Overgrowth syndromes

Comment:
Beckwith-Wiedemann syndrome [DS:H00713] is a distinct overgrowth condition, and a few cases could be related to NSD1 deletions or mutations.
See also H01751 Weaver syndrome.

Cross-references:
ICD-11: LD2C
MeSH: D058495
OMIM: 117550 614753 617169

References:
Rio M et al. Spectrum of NSD1 mutations in Sotos and Weaver syndromes. J Med Genet 40:436-40 (2003) doi:10.1136/jmg.40.6.436
Douglas J et al. NSD1 mutations are the major cause of Sotos syndrome and occur in some cases of Weaver syndrome but are rare in other overgrowth phenotypes. Am J Hum Genet 72:132-43 (2003) doi:10.1086/345647
Baujat G et al. Paradoxical NSD1 mutations in Beckwith-Wiedemann syndrome and 11p15 anomalies in Sotos syndrome. Am J Hum Genet 74:715-20 (2004) PMID:14997421 [SOTOS1]
Jezela-Stanek A et al. Malan syndrome (Sotos syndrome 2) in two patients with 19p13.2 deletion encompassing NFIX gene and novel NFIX sequence variant. Biomed Pap Med Fac Univ Palacky Olomouc Czech Repub 160:161-7 (2016) PMID:26927468 [SOTOS2]
Almuriekhi M et al. Loss-of-Function Mutation in APC2 Causes Sotos Syndrome Features. Cell Rep 10:1585-1598 (2015) PMID:25753423 [SOTOS3]
